A compound

## Properties
  Formula: C20H26O4
  Exact mass: 330.1831
  Mol weight: 330.42

## Classification
  Lipids > PR  Prenol lipids > PR01 Isoprenoids > PR0104 C20 isoprenoids (diterpenes) > PR010417 Gibberellins
  Phytochemical compounds > Terpenoids > Diterpenoids (C20) > Gibberellins

Name of this compound: Gibberellin A15
KEGG compound C14162

## Cross-references
  PubChem: 7846974
  KNApSAcK: C00000015
  NIKKAJI: J4.746E
